Possible Homo sapiens genes, matched automatically to the figure's text: TRAF3, TRAF2, TNFSF13B, TNFRSF13C, NFKB2

Caption: TRAF2 and TRAF3 cooperatively and constitutively repress the alternative NF-κB pathway, with BAFF-R signaling relieving this suppression. In all reports describing deficient BAFF-R signaling, blunted naive mature B cell survival and development is the result (a). When BAFF-R signaling is deficient, TRAF3 and TRAF2 cooperate to constitutively degrade NIK and thus block activation of the alternative NK-κB pathway (a). It is thought that both TRAF2 and TRAF3 bind to NIK and cooperate in its degradation, with the heterocomplex of TRAF2/TRAF3/NIK depicted in (a) purely hypothetical. Upon ligation of BAFF-R by BAFF (b), TRAF3 is recruited to an atypical TRAF3-binding site located in the cytoplasmic tail of BAFF-R (depicted by the amino acid sequence PVPAT). TRAF3 is then targeted for degradation in a TRAF2-dependent manner. Owing to depleted TRAF3 levels, NIK is no longer the subject of continual degradation and can activate the alternative NF-κB pathway. Through NF-κB2 signaling, B cell survival and the transitional B cell developmental checkpoints occur.
Paper: B cell survival. Micah J Benson, et al. Immunol Cell Biol. ;86(6):10.1038/icb.2008.35. PMC3821797, Figure 1
Pathway figure: TRAF2 and TRAF3 cooperatively and constitutively repress the alternative NFKB pathway, with BAFF-R signaling relieving this suppression
